Reaction: NADH + H(+) + beta-cryptoxanthin + O2 = all-trans-zeaxanthin + NAD(+) + H2O
Mass and charge balanced.
Compounds:
- NADH (MNXM10; chebi:57945), C21H27N7O14P2, charge -2, SMILES NC(=O)C1=CN([C@@H]2O[C@H](COP(=O)([O-])OP(=O)([O-])OC[C@H]3O[C@@H](N4C=NC5=C4N=CN=C5N)[C@H](O)[C@@H]3O)[C@@H](O)[C@H]2O)C=CC1
- H(+) (MNXM1; mnx:PROTON), H, charge 1, SMILES [H+]
- beta-cryptoxanthin (MNXM729605; chebi:10362), C40H56O, charge 0, SMILES CC1=C(/C=C/C(C)=C/C=C/C(C)=C/C=C/C=C(C)/C=C/C=C(C)/C=C/C2=C(C)C[C@@H](O)CC2(C)C)C(C)(C)CCC1
- O2 (MNXM735438; chebi:15379), O2, charge 0, SMILES O=O
- all-trans-zeaxanthin (MNXM1364630; chebi:27547), C40H56O2, charge 0, SMILES CC1=C(/C=C/C(C)=C/C=C/C(C)=C/C=C/C=C(C)/C=C/C=C(C)/C=C/C2=C(C)C[C@@H](O)CC2(C)C)C(C)(C)C[C@H](O)C1
- NAD(+) (MNXM8; chebi:57540), C21H26N7O14P2, charge -1, SMILES NC(=O)C1=CC=C[N+]([C@@H]2O[C@H](COP(=O)([O-])OP(=O)([O-])OC[C@H]3O[C@@H](N4C=NC5=C4N=CN=C5N)[C@H](O)[C@@H]3O)[C@@H](O)[C@H]2O)=C1
- H2O (WATER; mnx:WATER), H2O, charge 0, SMILES [H]O[H]

The same reaction in each source database:
- ModelSEED: NADH + O2 + H+ + beta-Cryptoxanthin = H2O + NAD + Zeaxanthin

Names: CrtZ; RXN-8026.d; beta-carotene 3,3'-monooxygenase; beta-carotene 3-hydroxylase
EC numbers: 1.14.13.129 (Transferred entry: 1.14.15.24)
Source identifiers: ModelSEED rxn28387
MetaNetX MNXR178272
